Possible Homo sapiens genes, matched automatically to the figure's text: STAR, CYP11A1, CYP17A1, HSD17B3, DHRS9

Caption: Gene symbols are shown for the protein involved in the transport of cholesterol to the inner mitochondrial membrane (Star), the four enzymes that convert cholesterol to testosterone (Cyp11a1, Hsd3b6, Cyp17a1, and Hsd17b3) and the two enzymes that metabolize androgens, Srda1 and Dhrs9 in Leydig cells (). Only the Δ4 pathway for testosterone synthesis is shown because this is the predominant pathway in murine Leydig cells (). The up and down white arrows highlight genes that are up or down regulated in the Leydig cells of 50 day-old Mek1f/f;Mek2−/−;Cre+ mice.
Paper: The ERK1/2 pathway regulates testosterone synthesis by coordinately regulating the expression of steroidogenic genes in Leydig cells. Maria Eugenia Matzkin, et al. Mol Cell Endocrinol. ;370(0):130-137. PMC3631444, F6
Pathway figure: The ERK1/2 pathway regulates testosterone synthesis by coordinately regulating the expression of steroidogenic genes in Leydig cells
